Data on one enzyme class from the literature (BRENDA) (part 13 of 26)

IC50:
- 0.0000002 mM for (3R)-N-[(1s,2R,3S)-2,3-diphenylcyclopropyl]-3-[(4-fluorobenzene-1-sulfonyl)amino]piperidine-1-carboxamide (pH and temperature not specified in the publication); Rattus norvegicus [Takai 2015]
- 0.0000002 mM for N-[(1s,2R,3S)-2,3-diphenylcyclopropyl]piperidine-1-carboxamide (pH and temperature not specified in the publication); Rattus norvegicus [Takai 2015]
- 0.0000004 mM for 1,6-(hexamethylene)bis[[(adamant-1-yl)methyl]urea] (pH and temperature not specified in the publication); Homo sapiens [Burmistrov 2014]
- 0.0000004 mM for 1-[(2,4-dimethylphenyl)sulfonyl]-N-(4-hydroxyphenyl)piperidine-4-carboxamide (pH and temperature not specified in the publication); Homo sapiens [Pecic 2013]
- 0.0000004 mM for 3-([[(adamantan-1-yl)methyl]carbamoyl]amino)adamantan-1-yl trifluoroacetate (pH 7.4, 37°C); Homo sapiens [Burmistrov 2018]
- 0.0000004 mM for N,N'-heptane-1,7-diylbis[N'-[(adamantan-1-yl)methyl]urea] (pH 7.4, 37°C); Homo sapiens [Burmistrov 2018]
- 0.0000004 mM for N-(2-oxoadamantan-1-yl)-N'-1,3,5-triazatricyclo[3.3.1.13,7]decan-7-ylurea (pH 7.4, 37°C); Homo sapiens [Burmistrov 2018]
- 0.0000005 mM for 1,8-(octamethylene)bis[(adamant-1-ylethyl)urea] (pH and temperature not specified in the publication); Homo sapiens [Burmistrov 2014]
- 0.0000005 mM for 1,8-(octamethylene)bis[[(adamant-1-yl)ethyl-1]urea] (pH and temperature not specified in the publication); Homo sapiens [Burmistrov 2014]
- 0.0000005 mM for 4-(5-phenyl-3-[3-[3-(4-trifluoromethoxy-phenyl)-ureido]-propyl]-pyrazol-1-yl)-benzenesulfonamide (pH 7.0, 30°C); Homo sapiens [Hwang 2011]
- 0.0000005 mM for 4-[(4-[[(3-methyladamantan-1-yl)carbamoyl]amino]cyclohexyl)oxy]benzoic acid (pH 7.4, 37°C); Homo sapiens [Burmistrov 2018]
- 0.0000005 mM for 4-[[(1r,4r)-4-[[(3-methyladamantan-1-yl)carbamoyl]amino]cyclohexyl]oxy]benzoic acid (pH 7.4, 37°C); Homo sapiens [Burmistrov 2018]
- 0.0000005 mM for N,N'-hexane-1,6-diylbis[N'-[1-(adamantan-1-yl)ethyl]urea] (pH 7.4, 37°C); Homo sapiens [Burmistrov 2018]
- 0.00000055 mM for cis-1-adamantan-1-yl-3-[4-(4-methoxyphenoxy)cyclohexyl]-urea (pH 7.4, 30°C); Homo sapiens [Hwang 2007]
- 0.0000006 mM for 6-[([1-[(2,4-dimethylphenyl)sulfonyl]piperidin-4-yl]carbonyl)amino]naphthalene-2-carboxylic acid (pH and temperature not specified in the publication); Homo sapiens [Pecic 2013]
- 0.0000006 mM for cis-4-(4-[3-(4-trifluoromethoxyphenyl)ureido]cyclohexyloxy)-benzoic acid (pH 7.4, 30°C); Homo sapiens [Hwang 2007]
- 0.0000006 mM for N,N'-bis(3-chloroadamantan-1-yl)urea (pH 7.4, 37°C); Homo sapiens [Burmistrov 2018]
- 0.0000006 mM for N,N'-octane-1,8-diylbis[N'-[(adamantan-1-yl)methyl]urea] (pH 7.4, 37°C); Homo sapiens [Burmistrov 2018]
- 0.0000006 mM for N-(2-bromophenyl)-1-[(2,4-dimethylphenyl)sulfonyl]piperidine-4-carboxamide (pH and temperature not specified in the publication); Homo sapiens [Pecic 2013]
- 0.0000007 mM for (3R)-N-[(1s,2R,3S)-2,3-diphenylcyclopropyl]-3-[(4-fluorobenzene-1-sulfonyl)amino]piperidine-1-carboxamide (pH and temperature not specified in the publication); Homo sapiens [Takai 2015]
- 0.0000007 mM for 12-(3-adamantan-1-yl-ureido) butan-2-yl dodecanoate; Homo sapiens [Kim 2007a]
- 0.0000007 mM for N,N'-butane-1,4-diylbis[N'-[(3,5-dimethyladamantan-1-yl)methyl]urea] (pH 7.4, 37°C); Homo sapiens [Burmistrov 2018]
- 0.0000007 mM for N,N'-octane-1,8-diylbis[N'-[(adamantan-1-yl)methyl]urea] (pH 7.4, 37°C); Homo sapiens [Burmistrov 2018]
- 0.00000072 mM for cis-1-adamantan-1-yl-3-[4-(4-nitrophenoxy)cyclohexyl]urea (pH 7.4, 30°C); Homo sapiens [Hwang 2007]
- 0.0000008 mM for (3R)-N-[(1s,2R,3S)-2,3-diphenylcyclopropyl]-3-[(methanesulfonyl)amino]piperidine-1-carboxamide (pH and temperature not specified in the publication); Rattus norvegicus [Takai 2015]
- 0.0000008 mM for 1-[3-(3-morpholin-4-ylpropoxy)phenyl]-3-[(3S,5S)-tricyclo[3.3.1.13,7]dec-1-yl]urea; Homo sapiens [Anandan 2009]
- 0.0000008 mM for 12-(3-adamantan-1-yl-ureido) butyl dodecanoate; Homo sapiens [Kim 2007a]
- 0.0000008 mM for 12-(3-adamantan-1-yl-ureido)-dodecanoic acid butylester; Homo sapiens [Shen 2009c]
- 0.0000008 mM for 12-(3-adamantan-1-ylureido)dodecanoic acid butyl ester (in bis-Tris/HCl buffer, pH 7.0, at 25°C); Homo sapiens [Liu 2009a]
- 0.0000008 mM for 4-[[(1r,4r)-4-[[(3,5-dimethyladamantan-1-yl)carbamoyl]amino]cyclohexyl]oxy]benzoic acid (pH 7.4, 37°C); Homo sapiens [Burmistrov 2018]
- 0.0000008 mM for N,N'-hexane-1,6-diylbis[N'-[2-(adamantan-1-yl)ethyl]urea] (pH 7.4, 37°C); Homo sapiens [Burmistrov 2018]
- 0.0000008 mM for N-[(adamantan-1-yl)methyl]-N'-(1-propanoylpiperidin-4-yl)urea (pH 7.4, 37°C); Homo sapiens [Burmistrov 2018]
- 0.0000009 mM for 4-(5-phenyl-3-[3-[3-(4-trifluoromethyl-phenyl)-ureido]-propyl]-pyrazol-1-yl)-benzenesulfonamide (pH 7.0, 30°C); Homo sapiens [Hwang 2011]
- 0.0000009 mM for cis-1-adamantan-1-yl-3-(4-benzyloxycyclohexyl)urea (pH 7.4, 30°C); Homo sapiens [Hwang 2007]
- 0.0000009 mM for cis-4-[4-(3-adamantan-1-yl-ureido)cyclohexyloxy]benzoic acid (in bis-Tris/HCl buffer, pH 7.0, at 25°C); Homo sapiens [Liu 2009a]
- 0.0000009 mM for N,N'-butane-1,4-diylbis[N'-[(adamantan-1-yl)methyl]urea] (pH 7.4, 37°C); Homo sapiens [Burmistrov 2018]
- 0.0000009 mM for N,N'-decane-1,10-diylbis[N'-(3-chloroadamantan-1-yl)urea] (pH 7.4, 37°C); Homo sapiens [Burmistrov 2018]
- 0.0000009 mM for N,N'-pentane-1,5-diylbis[N'-[(adamantan-1-yl)methyl]urea] (pH 7.4, 37°C); Homo sapiens [Burmistrov 2018]
- 0.0000009 mM for N,N'-propane-1,3-diylbis[N'-[(adamantan-1-yl)methyl]urea] (pH 7.4, 37°C); Homo sapiens [Burmistrov 2018]
- 0.0000009 mM for trans-4-(4-[3-(4-trifluoromethoxyphenyl)ureido]cyclohexyloxy)benzoic acid (pH 7.4, 30°C); Homo sapiens [Hwang 2007]
- 0.000001 mM for 1-[4-(dimethylamino)-6-methyl-1,3,5-triazin-2-yl]-N-[2-(trifluoromethyl)benzyl]piperidine-4-carboxamide (pH and temperature not specified in the publication); Rattus norvegicus [Thalji 2013]
- 0.000001 mM for 1-[4-(methylamino)-6-phenyl-1,3,5-triazin-2-yl]-N-[2-(trifluoromethyl)benzyl]piperidine-4-carboxamide (pH and temperature not specified in the publication); Rattus norvegicus [Thalji 2013]
- 0.000001 mM for 1-[4-[(2-methoxyethyl)amino]-6-methyl-1,3,5-triazin-2-yl]-N-[2-(trifluoromethyl)benzyl]piperidine-4-carboxamide (pH and temperature not specified in the publication); Rattus norvegicus [Thalji 2013]
- 0.000001 mM for 1-[4-cyclohexyl-6-(methylamino)-1,3,5-triazin-2-yl]-N-[2-(trifluoromethyl)benzyl]piperidine-4-carboxamide (pH and temperature not specified in the publication); Rattus norvegicus [Thalji 2013]
- 0.000001 mM for 1-[4-methyl-6-(methylamino)-1,3,5-triazin-2-yl]-N-[2-(trifluoromethoxy)benzyl]piperidine-4-carboxamide (pH and temperature not specified in the publication); Rattus norvegicus [Thalji 2013]
- 0.000001 mM for 1-[4-methyl-6-(morpholin-4-yl)-1,3,5-triazin-2-yl]-N-[2-(trifluoromethyl)benzyl]piperidine-4-carboxamide (pH and temperature not specified in the publication); Rattus norvegicus [Thalji 2013]
- 0.000001 mM for 1-[4-methyl-6-(propan-2-ylamino)-1,3,5-triazin-2-yl]-N-[2-(trifluoromethyl)benzyl]piperidine-4-carboxamide (pH and temperature not specified in the publication); Rattus norvegicus [Thalji 2013]
- 0.000001 mM for 12-(3-adamantan-1-yl-ureido) prop-2-en-1-yl dodecanoate; Homo sapiens [Kim 2007a]
- 0.000001 mM for 12-(3-adamantan-1-yl-ureido) propyl dodecanoate; Homo sapiens [Kim 2007a]
- 0.000001 mM for 2-(2,4-dichlorophenyl)-1-[6-(methylsulfonyl)-3,4-dihydro-1'H-spiro[chromene-2,4'-piperidin]-1'-yl]ethanone; Homo sapiens [Shen 2009a]
- 0.000001 mM for 3-([cis-4-[(tricyclo[3.3.1.13,7]dec-1-ylcarbamoyl)amino]cyclohexyl]oxy)benzoic acid; Homo sapiens [Tsai 2010]
- 0.000001 mM for 3-methyl-3-phenyl-N-(4-(pyridin-3-yl)benzyl)piperidine-1-carboxamide; Homo sapiens [Shen 2009b]
- 0.000001 mM for 3-methyl-3-phenyl-N-[3-[(1S,2S)-2-phenylcyclopropyl]benzyl]piperidine-1-carboxamide; Homo sapiens [Shen 2009b]
- 0.000001 mM for 4-[[cis-4-([[4-(trifluoromethoxy)phenyl]carbamoyl]amino)cyclohexyl]oxy]benzoic acid; Homo sapiens [Tsai 2010]
- 0.000001 mM for 4-oxo-N-(2-phenylcyclopropyl)-6-(pyridin-4-yl)-3,4-dihydro-1'H-spiro[chromene-2,4'-piperidine]-1'-carboxamide; Homo sapiens [Shen 2009a]
- 0.000001 mM for butyl 12-[(tricyclo[3.3.1.13,7]dec-1-ylcarbamoyl)amino]dodecanoate (recombinant enzyme expressed in Escherichia coli or Sf9 cells); Homo sapiens [Nishi 2010]
- 0.000001 mM for cis-1-adamantan-1-yl-3-[4-(4-fluorophenoxy)cyclohexyl]-urea (pH 7.4, 30°C); Homo sapiens [Hwang 2007]
- 0.000001 mM for methyl 3-[1-[(4-chlorophenyl)carbamoyl]-3-phenylpiperidin-3-yl]propanoate (below); Homo sapiens [Shen 2009b]
- 0.000001 mM for N,N'-hexane-1,6-diylbis[N'-[(3,5-dimethyladamantan-1-yl)methyl]urea] (pH 7.4, 37°C); Homo sapiens [Burmistrov 2018]
- 0.000001 mM for N-(2,4-dichlorobenzyl)-3-methyl-3-phenylpiperidine-1-carboxamide (below); Homo sapiens [Shen 2009b]
- 0.000001 mM for N-(2-methoxybenzyl)-1-[4-methyl-6-(methylamino)-1,3,5-triazin-2-yl]piperidine-4-carboxamide (pH and temperature not specified in the publication); Rattus norvegicus [Thalji 2013]
- 0.000001 mM for N-(4-chlorophenyl)-3-(2-hydroxyethyl)-3-phenylpiperidine-1-carboxamide; Homo sapiens [Shen 2009b]
- 0.000001 mM for N-(4-chlorophenyl)-3-methyl-3-phenylpiperidine-1-carboxamide; Homo sapiens [Shen 2009b]
- 0.000001 mM for N-[3-[2-(4-chlorophenyl)ethyl]benzyl]-3-methyl-3-phenylpiperidine-1-carboxamide; Homo sapiens [Shen 2009b]
- 0.000001 mM for trans-1-adamantan-1-yl-3-[4-(3,5-difluorophenoxy)cyclohexyl]-urea (pH 7.4, 30°C); Homo sapiens [Hwang 2007]
- 0.000001 mM for trans-4-[4-(3-adamantan-1-ylureido)cyclohexyloxy]benzoic acid (pH 7.5, 30°C); Canis lupus [Hwang 2007]
- 0.0000011 mM for 1-[(2,4-dimethylphenyl)sulfonyl]-N-(2-fluorophenyl)piperidine-4-carboxamide (pH and temperature not specified in the publication); Homo sapiens [Pecic 2013]
- 0.0000011 mM for 12-(3-adamantan-1-yl-ureido) propan-2-yl dodecanoate; Homo sapiens [Kim 2007a]
- 0.0000011 mM for cis-1-adamantan-1-yl-3-[4-(2,6-difluorobenzyloxy)cyclohexyl]-urea (pH 7.4, 30°C); Homo sapiens [Hwang 2007]
- 0.0000011 mM for methyl 3-([4-[(tricyclo[3.3.1.13,7]dec-2-ylcarbamoyl)amino]piperidin-1-yl]carbonyl)benzoate; Homo sapiens [Jones 2006]
- 0.0000011 mM for methyl 4-([4-[(tricyclo[3.3.1.13,7]dec-2-ylcarbamoyl)amino]piperidin-1-yl]carbonyl)benzoate; Homo sapiens [Jones 2006]
- 0.0000011 mM for N,N'-bis(3,5-dimethyladamantan-1-yl)urea (pH 7.4, 37°C); Homo sapiens [Burmistrov 2018]
- 0.0000011 mM for N,N'-butane-1,4-diylbis[N'-(3-ethyladamantan-1-yl)urea] (pH 7.4, 37°C); Homo sapiens [Burmistrov 2018]
- 0.0000011 mM for N-(1-trifluoroacetylpiperidin-4-yl)-N'-(adamant-1-yl) urea; Homo sapiens [Jones 2006]
- 0.0000012 mM for 1,4-(tetramethylene)bis[[(adamant-1-yl)ethyl-1]urea] (pH and temperature not specified in the publication); Homo sapiens [Burmistrov 2014]
- 0.0000012 mM for 1-(4-(N1-methyl-N2-methyl-N2-(methyloxy)oxalamido)-benzyl)-3-adamantylurea (in 25 mM Bis-Tris/HCl, pH 7.0, at 30°C); Homo sapiens [Kim 2014]
- 0.0000012 mM for 1-[(2,4-dimethylphenyl)sulfonyl]-N-(2-hydroxyphenyl)piperidine-4-carboxamide (pH and temperature not specified in the publication); Homo sapiens [Pecic 2013]
- 0.0000012 mM for 1-[3-(3-morpholin-4-ylpropoxy)phenyl]-3-[4-(trifluoromethyl)phenyl]urea; Homo sapiens [Anandan 2009]
- 0.0000012 mM for 12-(3-adamantan-1-yl-ureido) 2-methylpropyl dodecanoate; Homo sapiens [Kim 2007a]
- 0.0000012 mM for N,N'-octane-1,8-diylbis[N'-(3-chloroadamantan-1-yl)urea] (pH 7.4, 37°C); Homo sapiens [Burmistrov 2018]
- 0.0000012 mM for N,N'-pentane-1,5-diylbis[N'-(3-ethyladamantan-1-yl)urea] (pH 7.4, 37°C); Homo sapiens [Burmistrov 2018]
- 0.0000012 mM for N,N'-undecane-1,11-diylbis[N'-[(adamantan-1-yl)methyl]urea] (pH 7.4, 37°C); Homo sapiens [Burmistrov 2018]
- 0.0000012 mM for N-([1-(phenylcarbonyl)piperidin-4-yl]methyl)-N'-(adamant-1-yl) urea; Homo sapiens [Jones 2006]
- 0.00000125 mM for 1-[1-[(2S)-2-methylbutanoyl]piperidin-4-yl]-3-[4-(trifluoromethyl)phenyl]urea (IC50 below 0.00000125 mM, in sodium phosphate buffer (0.1 M, pH 7.4), at 30°C); Rattus norvegicus [Lee 2014]
- 0.0000013 mM for 12-(3-adamantan-1-yl-ureido) tert-butyl dodecanoate; Homo sapiens [Kim 2007a]
- 0.0000013 mM for cis-1-adamantan-1-yl-3-[4-(4-bromophenoxy)cyclohexyl]urea (pH 7.4, 30°C); Homo sapiens [Hwang 2007]
- 0.0000013 mM for N,N'-butane-1,4-diylbis[N'-(3-chloroadamantan-1-yl)urea] (pH 7.4, 37°C); Homo sapiens [Burmistrov 2018]
- 0.0000013 mM for N-(4-chlorophenyl)-3-(3-hydroxypropyl)-3-phenylpiperidine-1-carboxamide; Homo sapiens [Shen 2009b]
- 0.0000013 mM for N-[1-(phenylcarbonyl)piperidin-4-yl]-N'-(adamant-1-yl) urea; Homo sapiens [Jones 2006]
- 0.0000013 mM for trans-4-(4-(3-adamantan-1-yl-ureido)-cyclohexyloxy)-benzoic acid; Homo sapiens [Shen 2009c]
- 0.0000013 mM for trans-4-[4-(3-adamantan-1-yl-ureido)cyclohexyloxy]benzoic acid (in bis-Tris/HCl buffer, pH 7.0, at 25°C); Homo sapiens [Liu 2009a]
- 0.0000013 mM for trans-4-[4-(3-adamantan-1-ylureido)cyclohexyloxy]benzoic acid (pH 7.4, 30°C); Homo sapiens [Hwang 2007]
- 0.0000014 mM for (3R)-N-[(1s,2R,3S)-2,3-diphenylcyclopropyl]-3-[(methanesulfonyl)amino]piperidine-1-carboxamide (pH and temperature not specified in the publication); Homo sapiens [Takai 2015]
- 0.0000014 mM for 1-adamantan-1-yl-3-(5-(2-[2-(2,2,2-trifluoroethoxy)ethoxy]-ethoxy)pentyl)urea (30°C, pH 7.0); Homo sapiens [Kim 2007b]
- 0.0000014 mM for 4-[[(1r,4r)-4-[[(3-chloroadamantan-1-yl)carbamoyl]amino]cyclohexyl]oxy]benzoic acid (pH 7.4, 37°C); Homo sapiens [Burmistrov 2018]
- 0.0000014 mM for N,N'-heptane-1,7-diylbis[N'-(3-chloroadamantan-1-yl)urea] (pH 7.4, 37°C); Homo sapiens [Burmistrov 2018]
- 0.0000014 mM for N-(4-chlorophenyl)-3-[2-oxo-2-(1H-tetrazol-5-ylamino)ethyl]-3-phenylpiperidine-1-carboxamide; Homo sapiens [Shen 2009b]
- 0.0000015 mM for cis-1-adamantan-1-yl-3-[4-(2,6-dichlorobenzyloxy)cyclohexyl]-urea (pH 7.4, 30°C); Homo sapiens [Hwang 2007]
- 0.0000015 mM for methyl 4-[(4-[[(tricyclo[3.3.1.13,7]dec-2-ylcarbamoyl)amino]methyl]piperidin-1-yl)carbonyl]benzoate; Homo sapiens [Jones 2006]
- 0.0000015 mM for N,N'-octane-1,8-diylbis[N'-[2-(adamantan-1-yl)ethyl]urea] (pH 7.4, 37°C); Homo sapiens [Burmistrov 2018]
- 0.0000015 mM for N-(3,5-dimethyladamantan-1-yl)-N'-[(3-ethyladamantan-1-yl)methyl]urea (pH 7.4, 37°C); Homo sapiens [Burmistrov 2018]
- 0.0000016 mM for 1-(1-nicotinoylpiperidin-4-yl)-3-(4-(trifluoromethoxy)phenyl)-urea; Homo sapiens [Shen 2009c]
- 0.0000016 mM for 1-[(2,4-dimethylphenyl)sulfonyl]-N-[4-[(trifluoromethyl)sulfonyl]phenyl]piperidine-4-carboxamide (pH and temperature not specified in the publication); Homo sapiens [Pecic 2013]
- 0.0000016 mM for 12-(3-adamantan-1-yl-ureido) ethyl dodecanoate; Homo sapiens [Kim 2007a]
- 0.0000016 mM for 4-[[(1r,4r)-4-([[(adamantan-1-yl)methyl]carbamoyl]amino)cyclohexyl]oxy]benzoic acid (pH 7.4, 37°C); Homo sapiens [Burmistrov 2018]
- 0.0000016 mM for AR9276; Mus musculus [Zhang 2009a]
- 0.0000016 mM for N,N'-bis(3,5,7-trimethyladamantan-1-yl)urea (pH 7.4, 37°C); Homo sapiens [Burmistrov 2018]
- 0.0000016 mM for N,N'-hexane-1,6-diylbis[N'-(3-chloroadamantan-1-yl)urea] (pH 7.4, 37°C); Homo sapiens [Burmistrov 2018]
- 0.0000016 mM for trans-1-adamantan-1-yl-3-[4-(2-methylbenzyloxy)cyclohexyl]-urea (pH 7.4, 30°C); Homo sapiens [Hwang 2007]
- 0.0000017 mM for 1-[(2,4-dimethylphenyl)sulfonyl]-N-(tricyclo[3.3.1.13,7]dec-1-yl)piperidine-4-carboxamide (pH and temperature not specified in the publication); Homo sapiens [Pecic 2013]
- 0.0000017 mM for 1-adamantan-1-yl-3-(5-(2-[2-(4-ethylphenoxy)ethoxy]-ethoxy)pentyl)urea (30°C, pH 7.0); Homo sapiens [Kim 2007b]
- 0.0000017 mM for 12-(3-adamantan-1-yl-ureido) 2-chlorobenzyl dodecanoate; Homo sapiens [Kim 2007a]
- 0.0000017 mM for 4-[[(1r,4r)-4-[[(3,5,7-trimethyladamantan-1-yl)carbamoyl]amino]cyclohexyl]oxy]benzoic acid (pH 7.4, 37°C); Homo sapiens [Burmistrov 2018]
- 0.0000017 mM for methyl 2-([4-[(tricyclo[3.3.1.13,7]dec-2-ylcarbamoyl)amino]piperidin-1-yl]carbonyl)benzoate; Homo sapiens [Jones 2006]
- 0.0000017 mM for N,N'-propane-1,3-diylbis[N'-(3-chloroadamantan-1-yl)urea] (pH 7.4, 37°C); Homo sapiens [Burmistrov 2018]
- 0.0000017 mM for N,N'-propane-1,3-diylbis[N'-(3-ethyladamantan-1-yl)urea] (pH 7.4, 37°C); Homo sapiens [Burmistrov 2018]
- 0.0000017 mM for trans-1-adamantan-1-yl-3-(4-benzyloxycyclohexyl)urea (pH 7.4, 30°C); Homo sapiens [Hwang 2007]
- 0.0000017 mM for trans-1-adamantan-1-yl-3-[4-(2,6-dichlorobenzyloxy)cyclohexyl]-urea (pH 7.4, 30°C); Homo sapiens [Hwang 2007]
- 0.0000017 mM for trans-1-adamantan-1-yl-3-[4-(2,6-difluorobenzyloxy)cyclohexyl]-urea (pH 7.4, 30°C); Homo sapiens [Hwang 2007]
- 0.0000017 mM for trans-1-adamantan-1-yl-3-[4-(4-bromobenzyloxy)cyclohexyl]-urea (pH 7.4, 30°C); Homo sapiens [Hwang 2007]
- 0.0000018 mM for 1-[1-(2-methylpropanoyl)piperidin-4-yl]-3-[4-(trifluoromethyl)phenyl]urea (in sodium phosphate buffer (0.1 M, pH 7.4), at 30°C); Rattus norvegicus [Lee 2014]
- 0.0000018 mM for 12-(3-adamantan-1-yl-ureido) prop-2-yn-1-yl dodecanoate; Homo sapiens [Kim 2007a]
- 0.0000018 mM for 4-[[(1r,4r)-4-[[(3-ethyladamantan-1-yl)carbamoyl]amino]cyclohexyl]oxy]benzoic acid (pH 7.4, 37°C); Homo sapiens [Burmistrov 2018]
- 0.0000018 mM for methyl 2-[(4-[[(tricyclo[3.3.1.13,7]dec-2-ylcarbamoyl)amino]methyl]piperidin-1-yl)carbonyl]benzoate; Homo sapiens [Jones 2006]
- 0.0000018 mM for methyl 4-([[(6-hydroxynaphthalen-2-yl)carbonyl]amino]methyl)benzoate (pH 7.0, 30°C); Homo sapiens [Kim 2011]
- 0.0000018 mM for N,N'-pentane-1,5-diylbis[N'-(3-chloroadamantan-1-yl)urea] (pH 7.4, 37°C); Homo sapiens [Burmistrov 2018]
- 0.0000018 mM for N-(3,5-dimethyladamantan-1-yl)-N'-(1-propanoylpiperidin-4-yl)urea (pH 7.4, 37°C); Rattus norvegicus [Burmistrov 2018]
- 0.0000018 mM for N-[(1s,2R,3S)-2,3-diphenylcyclopropyl]piperidine-1-carboxamide (pH and temperature not specified in the publication); Homo sapiens [Takai 2015]
- 0.0000018 mM for N-[(3-ethyladamantan-1-yl)methyl]-N'-(1-propanoylpiperidin-4-yl)urea (pH 7.4, 37°C); Homo sapiens [Burmistrov 2018]
- 0.0000018 mM for N-[1-(pyridin-2-ylcarbonyl)piperidin-4-yl]-N'-(adamant-1-yl) urea; Homo sapiens [Jones 2006]
- 0.0000019 mM for 12-(3-adamantan-1-yl-ureido) N-(phenylsulfonyl)dodecanylamide; Homo sapiens [Kim 2007a]
- 0.0000019 mM for cis-3-[4-(3-adamantan-1-ylureido)cyclohexyloxy]benzoic acid (pH 7.4, 30°C); Homo sapiens [Hwang 2007]
- 0.0000019 mM for N,N'-[1,4-phenylenebis(methylene)]bis[N'-(3,5-dimethyladamantan-1-yl)urea] (pH 7.4, 37°C); Homo sapiens [Burmistrov 2018]
- 0.0000019 mM for N,N'-bis(3-chloroadamantan-1-yl)urea (pH 7.4, 37°C); Rattus norvegicus [Burmistrov 2018]
- 0.0000019 mM for N,N'-butane-1,4-diylbis[N'-[1-(adamantan-1-yl)-2-methylpropan-2-yl]urea] (pH 7.4, 37°C); Homo sapiens [Burmistrov 2018]
- 0.000002 mM for 1-adamantan-1-yl-3-(5-[2-(2-ethoxyethoxy)ethoxy]pentyl)urea (pH 7.5, 30°C); Mesocricetus auratus [Hwang 2007]
- 0.000002 mM for 12-[[(tricyclo[3.3.1.13,7]dec-1-ylamino)carbonyl]amino]-dodecanoic acid (pH 7.0, 37°C); Homo sapiens [Kim 2018]
- 0.000002 mM for 4-((4-(3-(adamantan-1-yl)ureido)trans-cyclohexyl)oxy)benzoic acid (pH 7.4, 37°C); Homo sapiens [Burmistrov 2018]
- 0.000002 mM for 4-([trans-4-[(tricyclo[3.3.1.13,7]dec-1-ylcarbamoyl)amino]cyclohexyl]oxy)benzoic acid; Homo sapiens [Tsai 2010]
- 0.000002 mM for [6-(methylsulfonyl)-3,4-dihydro-1'H-spiro[chromene-2,4'-piperidin]-1'-yl][4-(trifluoromethyl)phenyl]methanone; Homo sapiens [Shen 2009a]
- 0.000002 mM for APAU (pH 7.5, 30°C); Mesocricetus auratus [Hwang 2007]
- 0.000002 mM for trans-4-[4-(3-adamantan-1-ylureido)cyclohexyloxy]benzoic acid (pH 7.5, 30°C); Mesocricetus auratus [Hwang 2007]
- 0.0000021 mM for 12-(3-adamantan-1-yl-ureido) N-(methylsulfonyl)dodecanylamide; Homo sapiens [Kim 2007a]
- 0.0000021 mM for 3-[4-[(1-[[(1s,2R,3S)-2,3-bis(4-fluorophenyl)cyclopropyl]carbamoyl]piperidin-4-yl)oxy]phenyl]propanoic acid (pH and temperature not specified in the publication); Homo sapiens [Takai 2015]
- 0.0000021 mM for methyl 4-((1,2,3,4-tetrahydronaphthalene-2-carboxamido)methyl)benzoic acid (pH 7.0, 30°C); Homo sapiens [Kim 2011]
- 0.0000021 mM for N,N'-bis(3-chloroadamantan-1-yl)urea (pH 7.4, 37°C); Mus musculus [Burmistrov 2018]
- 0.0000022 mM for 12-[(tricyclo[3.3.1.13,7]dec-1-ylcarbamoyl)amino]dodecanoic acid (recombinant enzyme expressed in Escherichia coli); Homo sapiens [Nishi 2010]
- 0.0000023 mM for 1,4-(tetramethylene)bis[[(adamant-1-yl)sec-butyl-1]urea] (pH and temperature not specified in the publication); Homo sapiens [Burmistrov 2014]
- 0.0000023 mM for 1-[(2,4-dimethylphenyl)sulfonyl]-N-(quinolin-3-yl)piperidine-4-carboxamide (pH and temperature not specified in the publication); Homo sapiens [Pecic 2013]
- 0.0000023 mM for 1-adamantan-1-yl-3-(5-[4-propyloxy]butyl)-urea (30°C, pH 7.0); Homo sapiens [Kim 2007b]
- 0.0000023 mM for 12-[(tricyclo[3.3.1.13,7]dec-1-ylcarbamoyl)amino]dodecanoic acid (recombinant enzyme expressed in Sf9 cells); Homo sapiens [Nishi 2010]
- 0.0000023 mM for 3-[4-[(1-[[(1s,2R,3S)-2,3-diphenylcyclopropyl]carbamoyl]piperidin-4-yl)oxy]phenyl]propanoic acid (pH and temperature not specified in the publication); Homo sapiens [Takai 2015]
- 0.0000024 mM for methyl 4-([[(6-methoxynaphthalen-2-yl)carbonyl]amino]methyl)benzoate (pH 7.0, 30°C); Homo sapiens [Kim 2011]
- 0.0000024 mM for N-adamantan-1-yl-N'-[(3-ethyladamantan-1-yl)methyl]urea (pH 7.4, 37°C); Homo sapiens [Burmistrov 2018]
- 0.0000025 mM for 1-adamantan-1-yl-3-(5-[4-propyloxy]propyl)-urea (30°C, pH 7.0); Homo sapiens [Kim 2007b]
- 0.0000025 mM for N,N'-octane-1,8-diylbis[N'-[(3,5-dimethyladamantan-1-yl)methyl]urea] (pH 7.4, 37°C); Homo sapiens [Burmistrov 2018]
- 0.0000025 mM for N-[3-(3-morpholin-4-ylpropoxy)phenyl]-N-[(3S,5S)-tricyclo[3.3.1.13,7]dec-1-ylmethyl]formamide; Homo sapiens [Anandan 2009]
- 0.0000026 mM for 1,8-(octamethylene)bis[(adamant-2-yl)urea] (pH and temperature not specified in the publication); Homo sapiens [Burmistrov 2014]
- 0.0000026 mM for N-(3,3-diphenylpropyl)-1-(2-ethoxyethyl)-6-oxo-1,6-dihydropyridine-3-carboxamide; Homo sapiens [Taylor 2009]
- 0.0000026 mM for N-cycloheptyl-1-[(2,4-dimethylphenyl)sulfonyl]piperidine-4-carboxamide (pH and temperature not specified in the publication); Homo sapiens [Pecic 2013]
- 0.0000027 mM for methyl 5-oxo-5-[4-[(tricyclo[3.3.1.13,7]dec-2-ylcarbamoyl)amino]piperidin-1-yl]pentanoate; Homo sapiens [Jones 2006]
- 0.0000027 mM for N,N'-octane-1,8-diylbis(N'-[3-[(adamantan-1-yl)oxy]propyl]urea) (pH 7.4, 37°C); Homo sapiens [Burmistrov 2018]
- 0.0000027 mM for N-adamantan-1-yl-N'-[(3-ethyladamantan-1-yl)methyl]urea (pH 7.4, 37°C); Homo sapiens [Burmistrov 2018]
- 0.0000028 mM for N,N'-hexane-1,6-diylbis[N'-[2-(adamantan-1-yl)butyl]urea] (pH 7.4, 37°C); Homo sapiens [Burmistrov 2018]
- 0.0000028 mM for N-[(3,5-dimethyladamantan-1-yl)methyl]-N'-(3,5,7-trimethyladamantan-1-yl)urea (pH 7.4, 37°C); Homo sapiens [Burmistrov 2018]
- 0.0000028 mM for N-cyclooctyl-1-[(2,4-dimethylphenyl)sulfonyl]piperidine-4-carboxamide (pH and temperature not specified in the publication); Homo sapiens [Pecic 2013]
- 0.0000029 mM for 1-(1-methanesulfonyl-piperidin-4-yl)-3-(4-trifluoromethoxy-phenyl)-urea; Homo sapiens [Shen 2009c]
- 0.000003 mM for 1-(1-methylsulfonyl-piperidin-4-yl)-3-(4-trifluoromethoxy-phenyl)-urea; Homo sapiens [EnayetAllah 2008]
- 0.000003 mM for 1-[1-(methylsulfonyl)piperidin-4-yl]-3-[4-(trifluoromethoxy)phenyl]urea; Homo sapiens [Tsai 2010]
- 0.000003 mM for 1-[4-methyl-6-(methylamino)-1,3,5-triazin-2-yl]-N-[2-(trifluoromethyl)benzyl]piperidine-4-carboxamide (pH and temperature not specified in the publication); Rattus norvegicus [Thalji 2013]
- 0.000003 mM for 1-adamantan-1-yl-3-(5-[2-(2-ethoxyethoxy)ethoxy]pentyl)urea (pH 7.5, 30°C); Mus musculus [Hwang 2007]
- 0.000003 mM for 1-adamantan-3-(5-(2-(2-ethylethoxy)ethoxy)pentyl)urea (purified recombinant enzyme); Mus musculus [Ulu 2008]
- 0.000003 mM for 12-(3-adamantan-1-yl-ureido)dodecanoic acid (purified recombinant enzyme); Homo sapiens [Ulu 2008]
- 0.000003 mM for 12-(3-adamantan-1-ylureido)dodecanoic acid (in bis-Tris/HCl buffer, pH 7.0, at 25°C); Homo sapiens [Liu 2009a]
- 0.000003 mM for 12-[(tricyclo[3.3.1.13,7]dec-1-ylcarbamoyl)amino]dodecanoic acid; Homo sapiens [Tsai 2010]
- 0.000003 mM for 3-methyl-3-phenyl-N-(4-(pyridin-3-yl)benzyl)piperidine-1-carboxamide; Rattus norvegicus [Shen 2009b]
- 0.000003 mM for 4-oxo-N-(1,2,3,4-tetrahydronaphthalen-2-yl)-3,4-dihydro-1'H-spiro[chromene-2,4'-piperidine]-1'-carboxamide; Homo sapiens [Shen 2009a]
- 0.000003 mM for 4-oxo-N-[(1S,2R)-2-phenylcyclopropyl]-3,4-dihydro-1'H-spiro[chromene-2,4'-piperidine]-1'-carboxamide; Homo sapiens [Shen 2009a]
- 0.000003 mM for 6-(methylsulfonyl)-4-oxo-N-(2-phenylcyclopropyl)-3,4-dihydro-1'H-spiro[chromene-2,4'-piperidine]-1'-carboxamide; Homo sapiens [Shen 2009a]
- 0.000003 mM for 6-[(1-methyl-1H-pyrazol-5-yl)amino]-4-oxo-N-(2-phenylcyclopropyl)-3,4-dihydro-1'H-spiro[chromene-2,4'-piperidine]-1'-carboxamide; Homo sapiens [Shen 2009a]
- 0.000003 mM for 6-fluoro-N-(2-phenylcyclopropyl)-3,4-dihydro-1'H-spiro[chromene-2,4'-piperidine]-1'-carboxamide; Homo sapiens [Shen 2009a]
- 0.000003 mM for AUDA (pH 7.4, 30°C); Homo sapiens [Hwang 2007]
- 0.000003 mM for AUDA (pH 7.5, 30°C); Felis catus, Canis lupus [Hwang 2007]
- 0.000003 mM for dicyclohexylurea; Rattus norvegicus [Iliff 2009]
- 0.000003 mM for methyl 2-hydroxy-4-[(tricyclo[3.3.1.13,7]dec-1-ylcarbamoyl)amino]benzoate; Homo sapiens [Tsai 2010]
- 0.000003 mM for methyl 3-[1-[(4-chlorophenyl)carbamoyl]-3-phenylpiperidin-3-yl]propanoate; Rattus norvegicus [Shen 2009b]
- 0.000003 mM for N-(2,4-dichlorobenzyl)-3-methyl-3-phenylpiperidine-1-carboxamide; Rattus norvegicus [Shen 2009b]
- 0.000003 mM for N-(4-chlorophenyl)-3-(2-cyanoethyl)-3-phenylpiperidine-1-carboxamide; Homo sapiens [Shen 2009b]
- 0.000003 mM for N-(4-chlorophenyl)-3-[3-(diethylamino)-3-oxopropyl]-3-phenylpiperidine-1-carboxamide; Homo sapiens [Shen 2009b]
- 0.000003 mM for N-[4-fluoro-2-(trifluoromethyl)benzyl]-1-[4-methyl-6-(methylamino)-1,3,5-triazin-2-yl]piperidine-4-carboxamide (pH and temperature not specified in the publication); Rattus norvegicus [Thalji 2013]
- 0.000003 mM for N-adamantan-1-yl-N'-[5-[2-(2-ethoxyethoxy)ethoxy]pentyl]urea (pH 7.4, 37°C); Mus musculus [Liu 2015]
- 0.0000031 mM for N,N'-bis(3-methyladamantan-1-yl)urea (pH 7.4, 37°C); Rattus norvegicus [Burmistrov 2018]
- 0.0000031 mM for N-[2-(adamantan-1-yl)pentyl]-N'-(3-chloroadamantan-1-yl)urea (pH 7.4, 37°C); Homo sapiens [Burmistrov 2018]
- 0.0000032 mM for 1-(adamantan-1-yl)-3-(1-propionylpiperidin-4-yl)urea (pH 7.4, 37°C); Homo sapiens [Burmistrov 2018]
- 0.0000032 mM for 12-(3-adamantan-1-yl-ureido)-dodecanoic acid; Homo sapiens [Shen 2009c]
- 0.0000032 mM for 12-(3-adamantan-1-yl-ureido)dodecanoic acid (in 25 mM Bis-Tris/HCl, pH 7.0, at 30°C); Homo sapiens [Kim 2014]
- 0.0000032 mM for 3-[4-[(1-[[(1s,2R,3S)-2,3-bis(4-fluorophenyl)cyclopropyl]carbamoyl]piperidin-4-yl)oxy]phenyl]propanoic acid (pH and temperature not specified in the publication); Rattus norvegicus [Takai 2015]
- 0.0000032 mM for N-([1-(trifluoroacetyl)piperidin-4-yl]methyl)-N'-(adamant-1-yl) urea; Homo sapiens [Jones 2006]
- 0.0000033 mM for N-(3,5-dimethyladamantan-1-yl)-N'-(1-propanoylpiperidin-4-yl)urea (pH 7.4, 37°C); Homo sapiens [Burmistrov 2018]
- 0.0000034 mM for methyl 5-oxo-5-(4-[[(tricyclo[3.3.1.13,7]dec-2-ylcarbamoyl)amino]methyl]piperidin-1-yl)pentanoate; Homo sapiens [Jones 2006]
- 0.0000034 mM for N,N'-butane-1,4-diylbis[N'-[2-(adamantan-1-yl)ethyl]urea] (pH 7.4, 37°C); Homo sapiens [Burmistrov 2018]
- 0.0000036 mM for 1-(4-acetylphenyl)-N-(5-chloro-1,3-benzoxazol-2-yl)piperidine-4-carboxamide (pH 7.4, 22°C); Homo sapiens [Xing 2011]
- 0.0000036 mM for 1-(4-acetylphenyl)-N-(5-methyl-1,3-benzoxazol-2-yl)piperidine-4-carboxamide (pH 7.4, 22°C); Homo sapiens [Xing 2011]
- 0.0000037 mM for 1-adamantan-1-yl-3-(5-propyloxyhexyl)urea (30°C, pH 7.0); Homo sapiens [Kim 2007b]
- 0.0000037 mM for 1-trifluoromethoxyphenyl-3-(1-propionylpiperidin-4-yl)urea (pH 7.4, 37°C); Homo sapiens [Burmistrov 2018]
- 0.0000037 mM for N,N'-octane-1,8-diylbis[N'-(3,5-dimethyladamantan-1-yl)urea] (pH 7.4, 37°C); Homo sapiens [Burmistrov 2018]
- 0.0000038 mM for N-(3-ethyladamantan-1-yl)-N'-(1-propanoylpiperidin-4-yl)urea (pH 7.4, 37°C); Homo sapiens [Burmistrov 2018]
- 0.0000039 mM for 1-cyclohexyl-3-[3-(3-morpholin-4-ylpropoxy)phenyl]urea; Homo sapiens [Anandan 2009]
- 0.0000039 mM for 3-[4-[(1-[[(1s,2R,3S)-2,3-diphenylcyclopropyl]carbamoyl]piperidin-4-yl)oxy]phenyl]propanoic acid (pH and temperature not specified in the publication); Rattus norvegicus [Takai 2015]
- 0.0000039 mM for 4-(2-cyanophenoxy)-N-(2,4-dichlorobenzyl)piperidine-1-carboxamide; Rattus norvegicus [Eldrup 2010]
- 0.000004 mM for 1-[4-ethyl-6-(methylamino)-1,3,5-triazin-2-yl]-N-[2-(trifluoromethyl)benzyl]piperidine-4-carboxamide (pH and temperature not specified in the publication); Rattus norvegicus [Thalji 2013]
- 0.000004 mM for 12-(3-adamantan-1-ylureido)dodecanoic acid butyl ester (in bis-Tris/HCl buffer, pH 7.0, at 25°C); Mus musculus [Liu 2009a]
- 0.000004 mM for 2-(2,4-dichlorophenyl)-1-[6-(methylsulfonyl)-3,4-dihydro-1'H-spiro[chromene-2,4'-piperidin]-1'-yl]ethanone; Rattus norvegicus [Shen 2009a]
- 0.000004 mM for 3,4-dihydro-1'H-spiro[chromene-2,4'-piperidin]-1'-yl[4-(trifluoromethyl)phenyl]methanone; Homo sapiens [Shen 2009a]
- 0.000004 mM for 3-methyl-3-phenyl-N-[3-[(1S,2S)-2-phenylcyclopropyl]benzyl]piperidine-1-carboxamide; Rattus norvegicus [Shen 2009b]

Enzyme: EC 3.3.2.10: soluble epoxide hydrolase.

References:
[Kim 2007a] Kim, I.H.; Nishi, K.; Tsai, H.J.; Bradford, T.; Koda, Y.; Watanabe, T.; Morisseau, C.; Blanchfield, J.; Toth, I.; Hammock, B.D. Design of bioavailable derivatives of 12-(3-adamantan-1-yl-ureido)dodecanoic acid, a potent inhibitor of the soluble epoxide hydrolase (2007), Bioorg. Med. Chem., 15, 312-323.
[Jones 2006] Jones, P.D.; Tsai, H.J.; Do, Z.N.; Morisseau, C.; Hammock, B.D. Synthesis and SAR of conformationally restricted inhibitors of soluble epoxide hydrolase (2006), Bioorg. Med. Chem. Lett., 16, 5212-5216.
[Hwang 2007] Hwang, S.H.; Tsai, H.J.; Liu, J.Y.; Morisseau, C.; Hammock, B.D. Orally bioavailable potent soluble epoxide hydrolase inhibitors (2007), J. Med. Chem., 50, 3825-3840.
[Kim 2007b] Kim, I.H.; Tsai, H.J.; Nishi, K.; Kasagami, T.; Morisseau, C.; Hammock, B.D. 1,3-disubstituted ureas functionalized with ether groups are potent inhibitors of the soluble epoxide hydrolase with improved pharmacokinetic properties (2007), J. Med. Chem., 50, 5217-5226.
[Anandan 2009] Anandan, S.K.; Do, Z.N.; Webb, H.K.; Patel, D.V.; Gless, R.D. Non-urea functionality as the primary pharmacophore in soluble epoxide hydrolase inhibitors (2009), Bioorg. Med. Chem. Lett., 19, 1066-1070.
[Liu 2009a] Liu, J.Y.; Tsai, H.J.; Hwang, S.H.; Jones, P.D.; Morisseau, C.; Hammock, B.D. Pharmacokinetic optimization of four soluble epoxide hydrolase inhibitors for use in a murine model of inflammation (2009), Br. J. Pharmacol., 156, 284-296.
[EnayetAllah 2008] EnayetAllah, A.E.; Luria, A.; Luo, B.; Tsai, H.J.; Sura, P.; Hammock, B.D.; Grant, D.F. Opposite regulation of cholesterol levels by the phosphatase and hydrolase domains of soluble epoxide hydrolase (2008), J. Biol. Chem., 283, 36592-36598.
[Ulu 2008] Ulu, A.; Davis, B.B.; Tsai, H.J.; Kim, I.H.; Morisseau, C.; Inceoglu, B.; Fiehn, O.; Hammock, B.D.; Weiss, R.H. Soluble epoxide hydrolase inhibitors reduce the development of atherosclerosis in apolipoprotein e-knockout mouse model (2008), J. Cardiovasc. Pharmacol., 52, 314-323.
[Zhang 2009a] Zhang, L.N.; Vincelette, J.; Cheng, Y.; Mehra, U.; Chen, D.; Anandan, S.K.; Gless, R.; Webb, H.K.; Wang, Y.X. Inhibition of soluble epoxide hydrolase attenuated atherosclerosis, abdominal aortic aneurysm formation, and dyslipidemia (2009), Arterioscler. Thromb. Vasc. Biol., 29, 1265-1270.
[Shen 2009a] Shen, H.C.; Ding, F.X.; Wang, S.; Xu, S.; Chen, H.S.; Tong, X.; Tong, V.; Mitra, K.; Kumar, S.; Zhang, X.; Chen, Y.; Zhou, G.; Pai, L.Y.; Alonso-Galicia, M.; Chen, X.; Zhang, B.; Tata, J.R.; Berger, J.P.; Colletti, S.L. Discovery of spirocyclic secondary amine-derived tertiary ureas as highly potent, selective and bioavailable soluble epoxide hydrolase inhibitors (2009), Bioorg. Med. Chem. Lett., 19, 3398-3404.
[Shen 2009b] Shen, H.C.; Ding, F.X.; Deng, Q.; Xu, S.; Chen, H.S.; Tong, X.; Tong, V.; Zhang, X.; Chen, Y.; Zhou, G.; Pai, L.Y.; Alonso-Galicia, M.; Zhang, B.; Roy, S.; Tata, J.R.; Berger, J.P.; Colletti, S.L. Discovery of 3,3-disubstituted piperidine-derived trisubstituted ureas as highly potent soluble epoxide hydrolase inhibitors (2009), Bioorg. Med. Chem. Lett., 19, 5314-5320.
[Shen 2009c] Shen, H.C.; Ding, F.X.; Deng, Q.; Xu, S.; Tong, X.; Zhang, X.; Chen, Y.; Zhou, G.; Pai, L.Y.; Alonso-Galicia, M.; Roy, S.; Zhang, B.; Tata, J.R.; Berger, J.P.; Colletti, S.L. A strategy of employing aminoheterocycles as amide mimics to identify novel, potent and bioavailable soluble epoxide hydrolase inhibitors (2009), Bioorg. Med. Chem. Lett., 19, 5716-5721.
[Taylor 2009] Taylor, S.J.; Soleymanzadeh, F.; Eldrup, A.B.; Farrow, N.A.; Muegge, I.; Kukulka, A.; Kabcenell, A.K.; De Lombaert, S. Design and synthesis of substituted nicotinamides as inhibitors of soluble epoxide hydrolase (2009), Bioorg. Med. Chem. Lett., 19, 5864-5868.
[Eldrup 2010] Eldrup, A.B.; Soleymanzadeh, F.; Farrow, N.A.; Kukulka, A.; De Lombaert, S. Optimization of piperidyl-ureas as inhibitors of soluble epoxide hydrolase (2010), Bioorg. Med. Chem. Lett., 20, 571-575.
[Tsai 2010] Tsai, H.J.; Hwang, S.H.; Morisseau, C.; Yang, J.; Jones, P.D.; Kasagami, T.; Kim, I.H.; Hammock, B.D. Pharmacokinetic screening of soluble epoxide hydrolase inhibitors in dogs (2010), Eur. J. Pharm. Sci., 40, 222-238.
[Iliff 2009] Iliff, J.J.; Alkayed, N.J. Soluble epoxide hydrolase inhibition: targeting multiple mechanisms of ischemic brain injury with a single agent (2009), Future Neurol., 4, 179-199.
[Nishi 2010] Nishi, K.; Kim, I.H.; Ma, S.J. Expression of the human soluble epoxide hydrolase in Escherichia coli by auto-induction for the study of high-throughput inhibition assays (2010), Protein Expr. Purif., 69, 34-38.
[Xing 2011] Xing, L.; McDonald, J.J.; Kolodziej, S.A.; Kurumbail, R.G.; Williams, J.M.; Warren, C.J.; ONeal, J.M.; Skepner, J.E.; Roberds, S.L. Discovery of potent inhibitors of soluble epoxide hydrolase by combinatorial library design and structure-based virtual screening (2011), J. Med. Chem., 54, 1211-1222.
[Kim 2011] Kim, I.H.; Park, Y.K.; Hammock, B.D.; Nishi, K. Structure-activity relationships of cycloalkylamide derivatives as inhibitors of the soluble epoxide hydrolase (2011), J. Med. Chem., 54, 1752-1761.
[Hwang 2011] Hwang, S.H.; Wagner, K.M.; Morisseau, C.; Liu, J.Y.; Dong, H.; Wecksler, A.T.; Hammock, B.D. Synthesis and structure-activity relationship studies of urea-containing pyrazoles as dual inhibitors of cyclooxygenase-2 and soluble epoxide hydrolase (2011), J. Med. Chem., 54, 3037-3050.
[Thalji 2013] Thalji, R.K.; McAtee, J.J.; Belyanskaya, S.; Brandt, M.; Brown, G.D.; Costell, M.H.; Ding, Y.; Dodson, J.W.; Eisennagel, S.H.; Fries, R.E.; Gross, J.W.; Harpel, M.R.; Holt, D.A.; Israel, D.I.; Jolivette, L.J.; Krosky, D.; Li, H.; Lu, Q.; Mandichak, T.; Roethke, T.; Schnackenberg, C.G.; Schwartz, B.; Shewchuk, L.M. Discovery of 1-(1,3,5-triazin-2-yl)piperidine-4-carboxamides as inhibitors of soluble epoxide hydrolase (2013), Bioorg. Med. Chem. Lett., 23, 3584-3588.
[Pecic 2013] Pecic, S.; Pakhomova, S.; Newcomer, M.E.; Morisseau, C.; Hammock, B.D.; Zhu, Z.; Rinderspacher, A.; Deng, S.X. Synthesis and structure-activity relationship of piperidine-derived non-urea soluble epoxide hydrolase inhibitors (2013), Bioorg. Med. Chem. Lett., 23, 417-421.
[Burmistrov 2014] Burmistrov, V.; Morisseau, C.; Lee, K.S.; Shihadih, D.S.; Harris, T.R.; Butov, G.M.; Hammock, B.D. Symmetric adamantyl-diureas as soluble epoxide hydrolase inhibitors (2014), Bioorg. Med. Chem. Lett., 24, 2193-2197.
[Kim 2014] Kim, I.H.; Lee, I.H.; Nishiwaki, H.; Hammock, B.D.; Nishi, K. Structure-activity relationships of substituted oxyoxalamides as inhibitors of the human soluble epoxide hydrolase (2014), Bioorg. Med. Chem., 22, 1163-1175.
[Lee 2014] Lee, K.S.; Liu, J.Y.; Wagner, K.M.; Pakhomova, S.; Dong, H.; Morisseau, C.; Fu, S.H.; Yang, J.; Wang, P.; Ulu, A.; Mate, C.A.; Nguyen, L.V.; Hwang, S.H.; Edin, M.L.; Mara, A.A.; Wulff, H.; Newcomer, M.E.; Zeldin, D.C.; Hammock, B.D. Optimized inhibitors of soluble epoxide hydrolase improve in vitro target residence time and in vivo efficacy (2014), J. Med. Chem., 57, 7016-7030.
[Liu 2015] Liu, J.Y.; Tsai, H.J.; Morisseau, C.; Lango, J.; Hwang, S.H.; Watanabe, T.; Kim, I.H.; Hammock, B.D. In vitro and in vivo metabolism of N-adamantyl substituted urea-based soluble epoxide hydrolase inhibitors (2015), Biochem. Pharmacol., 98, 718-731 .
[Burmistrov 2018] Burmistrov, V.; Morisseau, C.; Harris, T.R.; Butov, G.; Hammock, B.D. Effects of adamantane alterations on soluble epoxide hydrolase inhibition potency, physical properties and metabolic stability (2018), Bioorg. Chem., 76, 510-527 .
[Takai 2015] Takai, K.; Chiyo, N.; Nakajima, T.; Nariai, T.; Ishikawa, C.; Nakatani, S.; Ikeno, A.; Yamamoto, S.; Sone, T. Three-dimensional rational approach to the discovery of potent substituted cyclopropyl urea soluble epoxide hydrolase inhibitors (2015), Bioorg. Med. Chem. Lett., 25, 1705-1708 .
[Kim 2018] Kim, J.H.; Cho, I.S.; Ryu, J.; Lee, J.S.; Kang, J.S.; Kang, S.Y.; Kim, Y.H. In vitro and in silico investigation of anthocyanin derivatives as soluble epoxide hydrolase inhibitors (2018), Int. J. Biol. Macromol., 112, 961-967 .